shamixanthone biosynthetic gene cluster (FunBGCs FBGC00251)

Organism: Aspergillus nidulans FGSC A4
Core enzymes: PT (DMATS)

Genes, in cluster order
- xptA (ANIA_06784; CBF71451.1; 446 aa, -): DMATS-type prenyltransferase XptA

References: PMID 21351751, doi:10.1021/ja1096682